MNXR203921: reaction in the MetaNetX namespace

Reaction: PMF (MNXM01) [side 1] + 3,4-dihydroxyphenylacetate (MNXM645) [side 1] = PMF (MNXM01) [side 2] + 3,4-dihydroxyphenylacetate (MNXM645) [side 2]
Mass and charge balanced. Transport between compartments.
Compounds:
- PMF (MNXM01; mnx:PMF), H, charge 1, SMILES [H+]
- 3,4-dihydroxyphenylacetate (MNXM645; chebi:17612), C8H7O4, charge -1, SMILES O=C([O-])CC1=CC=C(O)C(O)=C1

The same reaction in each source database:
- VMH 34DHPHAt2r: h [extracellular] + (3,4-dihydroxyphenyl)acetate [extracellular] => h [cytosol] + (3,4-dihydroxyphenyl)acetate [cytosol]
- VMH 34DHPHAt2rpp: h [periplasm] + (3,4-dihydroxyphenyl)acetate [periplasm] => h [cytosol] + (3,4-dihydroxyphenyl)acetate [cytosol]
